ADRA2A: pathway-derived functional interactions
Reactome functional interaction network. Organism: Homo sapiens.

ADRA2A acts on [activation] SFTPB, SFTPC.
ADRA2A acts on and is inhibited (-) by [activation, inhibition] ADGRF5.
ADRA2A is functionally linked, without direction, to [same complex, shared input] GNAI1, GNAI2, GNAI3, GNAT3, GNAZ, GNB1, GNG2.
ADRA2A is functionally linked, without direction, to [same reaction] ADORA2A, ADORA2B, P2RY2.
ADRA2A is inhibited by (-) [inhibition] GPSM1, GPSM3.